DRC7: pathway-derived functional interactions
Reactome functional interaction network. Organism: Homo sapiens.

- DRC7 is acted on by [expression control] GATA2, TAL1.